# S-adenosyl-L-methionine:juvenile hormone III acid O-methyltransferase
KEGG reaction R08151

Equation:
Juvenile hormone III acid + S-Adenosyl-L-methionine <=> Juvenile hormone III + S-Adenosyl-L-homocysteine

Compounds:
  S-Adenosyl-L-methionine (C00019, C15H22N6O5S)
  S-Adenosyl-L-homocysteine (C00021, C14H20N6O5S)
  Juvenile hormone III (C09694, C16H26O3)
  Juvenile hormone III acid (C16504, C15H24O3)

Substrate-product pairs:
  S-Adenosyl-L-methionine / S-Adenosyl-L-homocysteine (RC00003)
  Juvenile hormone III / Juvenile hormone III acid (RC00460)

Pathways:
  Insect hormone biosynthesis (map00981)
  Metabolic pathways (map01100)

Modules:
  Juvenile hormone biosynthesis, insects, farnesyl-PP => juvenile hormone III (M01047)

Enzymes:
  juvenile hormone-III synthase (EC 2.1.1.325)

Orthologs:
  juvenile hormone-III synthase (JHAMT, K10718)

Cross-references:
  RHEA: 43723
